Myo-inositol degradation into acetyl-CoA in Bacillus anthracis

Class: Polyol metabolism

Sub-pathway: acetyl-CoA from myo-inositol
Step 2 of 7: Inosose dehydratase, gene iolE (BA_2515), UniProt Q6HYJ1, EC 4.2.1.44
  scyllo-inosose = 3D-3,5/4-trihydroxycyclohexane-1,2-dione + H2O [RHEA:14065]
  Cofactors: glutathione, Co(2+), Mn(2+)
  Evidence for the pathway: by sequence model
Step 3 of 7: 3D-(3,5/4)-trihydroxycyclohexane-1,2-dione hydrolase, gene iolD (BA_2514), UniProt Q81QB5, EC 3.7.1.22
  3D-3,5/4-trihydroxycyclohexane-1,2-dione + H2O = 5-deoxy-D-glucuronate + H(+) [RHEA:25836]
  Cofactors: Mg(2+), thiamine diphosphate
  Evidence for the pathway: by sequence model
Step 5 of 7: 5-dehydro-2-deoxygluconokinase, gene iolC (BA_2512), UniProt Q81QB7, EC 2.7.1.92
  5-dehydro-2-deoxy-D-gluconate + ATP = 6-phospho-5-dehydro-2-deoxy-D-gluconate + ADP + H(+) [RHEA:13497]
  Evidence for the pathway: by sequence model
Step 7 of 7: Malonate-semialdehyde dehydrogenase 1, gene iolA1 (BA_2354), UniProt Q81QR5, EC 1.2.1.27
  3-oxopropanoate + NAD(+) + CoA + H2O => hydrogencarbonate + acetyl-CoA + NADH + H(+) [RHEA:76615]
  2-methyl-3-oxopropanoate + NAD(+) + CoA + H2O => propanoyl-CoA + hydrogencarbonate + NADH + H(+) [RHEA:20804]
  Function: Catalyzes the oxidation of malonate semialdehyde (MSA) and methylmalonate semialdehyde (MMSA) into acetyl-CoA and propanoyl-CoA, respectively. Is involved in a myo-inositol catabolic pathway. Bicarbonate, and not CO2, is the end-product of the enzymatic reaction.
  Evidence for the pathway: by sequence model
Step 7 of 7: Malonate-semialdehyde dehydrogenase 2, gene iolA2 (BA_2513), UniProt Q81QB6, EC 1.2.1.27
  3-oxopropanoate + NAD(+) + CoA + H2O => hydrogencarbonate + acetyl-CoA + NADH + H(+) [RHEA:76615]
  2-methyl-3-oxopropanoate + NAD(+) + CoA + H2O => propanoyl-CoA + hydrogencarbonate + NADH + H(+) [RHEA:20804]
  Function: Catalyzes the oxidation of malonate semialdehyde (MSA) and methylmalonate semialdehyde (MMSA) into acetyl-CoA and propanoyl-CoA, respectively. Is involved in a myo-inositol catabolic pathway. Bicarbonate, and not CO2, is the end-product of the enzymatic reaction.
  Evidence for the pathway: by sequence model
